Organism: Lactobacillus salivarius subsp. salivarius UCC118
Source: RegPrecise 3
Regulator type: RNA regulatory element
Size: 3 genes in 1 operons
Method: comparative genomics reconstruction; positions are relative to the first gene's start codon

Regulated operons:
- infC-rpmI-rplT. Element: AGAAAAAGCAGAGGC... at -154 (score 56.1). Genes: infC (LSL_0495): Translation initiation factor 3; rpmI (LSL_0496): LSU ribosomal protein L35p; rplT (LSL_0497): LSU ribosomal protein L20p.

Regulon: L20_leader regulon
Biological process: Ribosome biogenesis
Regulator family: RF00558
Regulog: L20_leader - Lactobacillaceae
